Pathway: polypeptide chain elongation
Organism: Pectobacterium atrosepticum (strain SCRI 1043 / ATCC BAA-672) (Erwinia carotovora subsp. atroseptica)

Class: Protein biosynthesis

Member: Elongation factor P, gene efp (ECA3976), UniProt Q6D025
  Location: Cytoplasm
  Function: Involved in peptide bond synthesis. Alleviates ribosome stalling that occurs when 3 or more consecutive Pro residues or the sequence PPG is present in a protein, possibly by augmenting the peptidyl transferase activity of the ribosome. Modification of Lys-34 is required for alleviation.
  Evidence for the pathway: by sequence model
Member: Elongation factor protein EfpL, gene efpL (ECA2732), UniProt Q6D3L2
  Location: Cytoplasm
  Function: Involved in peptide bond synthesis. Alleviates ribosome stalling at di-proline-containing sequences; in rare cases stalled nascent peptides lacking di-Pro can also be rescued.
  Evidence for the pathway: by sequence model
